Type: synthetic organic

Targets:
α2A-adrenoceptor [ADRA2A] (antagonist; pKi 5.3; human; PMID 35224877)
α2B-adrenoceptor [ADRA2B] (antagonist; pKi 5.1; human; PMID 35224877)
α2C-adrenoceptor [ADRA2C] (antagonist, selective; pKB 6.9-7.8; human; PMID 17220913, 35224877)

Ligand: JP1302